# ITGB7
Organism: Homo sapiens

Complexes listed under this subunit:
1. AE/b7 integrin: ITGB7, ITGAE [CellChatDB, CellPhoneDB, Cellinker, ComplexPortal, ICELLNET, PDB, SIGNOR; PMID 19693543, 14755292, 12297042, 9425167; PDB:8zjf]